Leucoanthocyanidin (flavan-3,4-diols) Biosynthesis

ModelSEED biochemistry holds 10 reactions in this class.

Broader classes: Flavonoid Biosynthesis; Phenylpropanoid Derivative Biosynthesis; Secondary Metabolite Biosynthesis

Pathways whose reactions all fall in this class (2):
- leucodelphinidin biosynthesis (7 reactions)
- leucopelargonidin and leucocyanidin biosynthesis (5 reactions)